Il3: innate immunity interactions
Curated in InnateDB. Organism: Mus musculus.

Gata3 interacts with Il3 (physical association). chromatin immunoprecipitation assay, T cell, spleen, PMID 21131966
RELA physically interacts with Il3 (physical interaction; Il3 dna). electrophoretic mobility supershift assay, PMID 7623820